Reaction: (2R)-2-Hydroxy fatty acid (MNXM1133735) + O2 (MNXM735438) = CO2 (MNXM13) + Fatty acid (MNXM739606) + H2O (WATER)
Not balanced or not checked.
Compounds:
- (2R)-2-Hydroxy fatty acid (MNXM1133735; keggC:C22228), C2H3O3*, charge 0, SMILES [*][C@@H](O)C(=O)O
- O2 (MNXM735438; chebi:15379), O2, charge 0, SMILES O=O
- CO2 (MNXM13; chebi:16526), CO2, charge 0, SMILES O=C=O
- Fatty acid (MNXM739606; keggC:C00162), CHO2*, charge 0, SMILES [*]C(=O)O
- H2O (WATER; mnx:WATER), H2O, charge 0, SMILES [H]O[H]

The same reaction in each source database:
- KEGG: (2R)-2-Hydroxy fatty acid + Oxygen <=> Fatty acid + H2O + CO2

Names: 2-hydroxy fatty acid:oxygen oxidoreductase (CO2,H2O-forming); 2-hydroxy fatty acid dioxygenase
EC numbers: 1.14.18.12 (2-hydroxy fatty acid dioxygenase)
Source identifiers: KEGG R12585
MetaNetX MNXR192722
